Gluconeogenesis in Neisseria meningitidis serogroup C (strain 053442)

Class: Carbohydrate biosynthesis

Member: Fructose-1,6-bisphosphatase class 1, gene fbp (NMCC_0976), UniProt A9LYX9, EC 3.1.3.11
  beta-D-fructose 1,6-bisphosphate + H2O = beta-D-fructose 6-phosphate + phosphate [RHEA:11064]
  Cofactors: Mg(2+)
  Location: Cytoplasm
  Evidence for the pathway: by sequence model
